SARAF
Organism: Homo sapiens
Identifier: Q96BY9
Protein name: Store-operated calcium entry-associated regulatory factor

Regulation collected from pathway and interaction resources:
1. DAG1 (Dystroglycan 1) acts on SARAF [Cellinker; PMID 32589946]
2. FOXP3 (Forkhead box protein P3) regulates transcription of SARAF [HTRIdb; PMID 20554955]
3. Binding partners, no direction known: ABCD4 [HPRD, SPIKE; PMID 16169070, 17145710]; IFIT5 [HPRD, SPIKE; PMID 16169070, 17145710]; RIBC2 [HPRD, SPIKE; PMID 16169070]; SAT1 [HPRD, SPIKE; PMID 16169070, 17145710]; SNX15 [HPRD, SPIKE; PMID 16169070, 17145710]; STIM1 [HINT, IntAct; PMID 22464749, 30481768]

Intercellular roles and location: adhesion, cell adhesion, intracellular, plasma membrane, transmembrane, transmembrane predicted